Possible Homo sapiens genes, matched automatically to the figure's text: CDKN2A, ATM, TP53

Caption: Schematic presentation of the spermatogenesis stages across the wall of a seminiferous tubule and the interrelations with ATM and ARF. (A) Spermatogonia are found in close proximity to the basement membrane of a seminiferous tubule. A subpopulation of spermatogonia exhibits stem cell ability and self-renews via mitotic divisions. ATM kinase is essential for their stemness (symbolized by a semicircular shape). Some of the spermatogonia eventually differentiate into primary spermatocytes. The latter, undergo meiosis to give rise to secondary spermatocytes which in turn, form spermatids (connected via cytoplasmic bridges). Spermatids engage a series of cytodifferentiative programs and sperm is finally formed. ARF expression in spermatogonia is required in order to prevent the occurrence of DNA damage in meiotic primary spermatocytes (at the stage of pachytene) through participating in a feed-forward program. (B) In the absence of ARF, genomic integrity in primary spermatocytes is threatened and the production of mature sperm released in the lumen is compromised. (C) Upon ATM deficiency, spermatogonia loose their genomic integrity and ARF undergoes upregulation. Consequently, an ARF-mediated p53/p21WAF1/Cip1 growth restrictive pathway counteracts spermatogonial stemness. Due to the fact that ATM deficiency hampers normal spermatocytic meiotic progression (at prophase I), sperm production is compromised (, ; ). The different subtypes of spermatogonial cells, Sertoli cells that support spermatogonia, stages and phases of meiosis, the different stages of spermatid differentiation as well as ploidy of cells are not shown here for reasons of simplicity (Colored lines depict ATM and/or ARF effects on spermatogenesis. Dashed colored lines denote weak effect or weak activation. Red lines represent adverse effect, while green ones correspond to physiologic functions).
Paper: ARF: a versatile DNA damage response ally at the crossroads of development and tumorigenesis. Athanassios Kotsinas, et al. Front Genet. 2014;5:236. PMC4106421, F1
Pathway figure: Schematic presentation of the spermatogenesis stages across the wall of a seminiferous tubule and the interrelations with ATM and ARF
